DKK3’s inhibition of the NFKB signaling pathway
WIF1 and DKK3 in prostate cancer: from molecular pathways to therapeutic targets: a narrative review. Zhiliang Xia, et al. Transl Androl Urol. 2024 Nov 28;13(11). PMC11650354, F6

DKK3’s inhibition of the NF-κB signaling pathway. MMP, matrix metalloproteinase; VEGF, vascular endothelial growth factor
